A KEGG ortholog group

Functional classification
  KEGG Orthology (KO) > Brite Hierarchies > Protein families: metabolism > Peptidases and inhibitors
  Peptidases and inhibitors > Serine peptidases > Family S41: C-terminal processing peptidase family

Name of this ortholog: tricorn protease
KEGG ortholog K08676
Symbol: tri
EC: 3.4.21.-

References
  Kim JS et al. Navigation inside a protease: substrate selection and product exit in the tricorn protease from Thermoplasma acidophilum. J Mol Biol 324:1041-50 (2002) PMID:12470958
